Up Regulation, CD36 leads to Increased, Fatty acid influx
Key event relationship 501, AOP-Wiki
Upstream event: Up Regulation, CD36
Downstream event: Increased, Fatty acid influx

Part of:
- AhR activation leading to hepatic steatosis (AOP 57)
- NR1I3 (CAR) suppression leading to hepatic steatosis (AOP 58)
- NR1I2 (Pregnane X Receptor, PXR)  activation leading to hepatic steatosis (AOP 60)